Capza3 (MGI:MGI:106221)
GO-CAM causal activity model. Organism: Mus musculus.

Annotated activities:
- Capza3 acts causally upstream of or within spermatid development (occurs in germ cell of testis; occurs in spermatid) [PMID 19341723]
- Capza3 acts causally upstream of or within cytoplasm organization (occurs in spermatid) [PMID 19341723]
- Capza3 acts in actin filament organization (occurs in spermatid) [PMID 19341723]
Other statements:
- Capza3 (located in cortical cytoskeleton (part of erythrocyte)) [PMID 18723693]
- Capza3 (located in membrane (part of erythrocyte)) [PMID 18723693]
- Capza3 (located in sperm head) [PMID 19341723]